TUP1 regulon
Candida tropicalis MYA 3404, YEASTRACT+

Systematic name: MK408760
Targets: 6 genes: 0 with DNA binding evidence, 6 with expression evidence, 0 with both
Sign: positive means that the factor raises the gene's expression

RT-PCR - wt vs TF mutant (indirect evidence; PMID 30968937). Strain JX1374u. Condition: Lee’s GlcNAc media cultured at 25.C for 48 h. Genes negatively regulated (6):
CTRG_03345, CTRG_03493, CTRG_04257, CTRG_02263, CTRG_06093, CTRG_04523
